Receptor: DDR2
Organism: Homo sapiens
Protein name: Discoidin domain-containing receptor 2

Ligands in cell-cell communication lists:
COL1A1 (Collagen alpha-1(I) chain): listed by Baccin 2019 (via LIANA), CellTalkDB, Cellinker (via LIANA), ConnectomeDB2025, EMBRACE (via LIANA), HPMR (via LIANA), ICELLNET v2, LIANA consensus, LRdb, NicheNet v1, NicheNet v2, OmniPath ligrecextra, Ramilowski 2015, Raredon 2019, connectomeDB2020, iTALK; ECM interaction: COL; secreted ligand; literature supported; stimulation; Collagens; PMID 16626936, 9659900, 12611880, 9659899, 16884738, 17318226
COL3A1 (Collagen alpha-1(III) chain): listed by Baccin 2019 (via LIANA), CellTalkDB, Cellinker (via LIANA), ConnectomeDB2025, EMBRACE (via LIANA), ICELLNET v2, LIANA consensus, LRdb, NicheNet v2, OmniPath ligrecextra, Ramilowski 2015, connectomeDB2020, iTALK; ECM interaction: COL; secreted ligand; literature supported; PMID 16626936, 9659900, 9659899
COL1A2 (Collagen alpha-2(I) chain): listed by Cellinker (via LIANA), ConnectomeDB2025, ICELLNET v2; ECM interaction: COL; PMID 16626936, 9659900, 9659899
COL4A2 (Collagen alpha-2(IV) chain): listed by Cellinker (via LIANA), ConnectomeDB2025, NicheNet v2; inferred from the human pair; PMID 9659900
COL4A4 (Collagen alpha-4(IV) chain): listed by Cellinker (via LIANA), ConnectomeDB2025, NicheNet v2; inferred from the human pair; PMID 9659900
COL4A5 (Collagen alpha-5(IV) chain): listed by Cellinker (via LIANA), ConnectomeDB2025, NicheNet v2; inferred from the human pair; PMID 9659900
COL4A6 (Collagen alpha-6(IV) chain): listed by Cellinker (via LIANA), ConnectomeDB2025, NicheNet v2; inferred from the human pair; PMID 9659900
COL5A1 (Collagen alpha-1(V) chain): listed by Cellinker (via LIANA), ConnectomeDB2025, NicheNet v2; PMID 9659900
COL5A2 (Collagen alpha-2(V) chain): listed by Cellinker (via LIANA), ConnectomeDB2025, NicheNet v2; PMID 9659900
COL5A3 (Collagen alpha-3(V) chain): listed by Cellinker (via LIANA), ConnectomeDB2025, NicheNet v2; PMID 9659900
COL2A1 (Collagen alpha-1(II) chain): listed by Cellinker (via LIANA), ConnectomeDB2025; inferred from the human pair; PMID 15544808, 17703188, 9659900
COL4A1 (Collagen alpha-1(IV) chain): listed by Cellinker (via LIANA), ConnectomeDB2025; inferred from the human pair; PMID 9659900
COL4A3 (Collagen alpha-3(IV) chain): listed by Cellinker (via LIANA), ConnectomeDB2025; inferred from the human pair; PMID 9659900
ANXA1 (Annexin A1): listed by NicheNet v1; predicted
Acetaldehyde: listed by MetaLinksDB; metabolite binding; score 800
CDH1 (Cadherin-1): listed by NicheNet v1; predicted
CDH2 (Cadherin-2): listed by NicheNet v1; predicted
COL11A1 (Collagen alpha-1(XI) chain): listed by ConnectomeDB2025; inferred from the human pair; PMID 36233024
COL11A2 (Collagen alpha-2(XI) chain): listed by ConnectomeDB2025; inferred from the human pair; PMID 36233024
DSG2 (Desmoglein-2): listed by NicheNet v1; predicted
PCDH7 (Protocadherin-7): listed by NicheNet v1; predicted